Organism: Homo sapiens
Category: Metabolite Pathway / Drug Action

## Compounds and other labels in the diagram
Imatinib

Pathway: Imatinib Drug Metabolism Action Pathway (SMP0143065)